RHEA:74471: (-)-cyclopenine synthase

Enzyme classification: EC 1.14.11.81, (-)-cyclopenine synthase
Equation: (-)-4'-methoxycyclopeptine + 2-oxoglutarate + O2 = (Z)-4'-methoxydehydrocyclopeptine + succinate + CO2 + H2O
Left side:
- (-)-4'-methoxycyclopeptine [(S)-4'-methoxycyclopeptine]: CHEBI:193537; formula C18H18N2O3, charge 0; SMILES COc1ccc(C[C@H]2C(=O)Nc3ccccc3C(=O)N2C)cc1
- 2-oxoglutarate [2-oxoglutarate(2−)]: CHEBI:16810; formula C5H4O5, charge -2; SMILES O=C([O-])CCC(=O)C(=O)[O-]
- O2 [dioxygen]: CHEBI:15379; formula O2, charge 0; SMILES O=O
Right side:
- (Z)-4'-methoxydehydrocyclopeptine: CHEBI:193538; formula C18H16N2O3, charge 0; SMILES COc1ccc(/C=C2/C(=O)Nc3ccccc3C(=O)N2C)cc1
- succinate [succinate(2−)]: CHEBI:30031; formula C4H4O4, charge -2; SMILES O=C([O-])CCC(=O)[O-]
- CO2 [carbon dioxide]: CHEBI:16526; formula CO2, charge 0; SMILES O=C=O
- H2O [water]: CHEBI:15377; formula H2O, charge 0; SMILES O
Reaction SMILES (left to right): COC1=CC=C(C[C@H]2C(=O)NC3=C(C=CC=C3)C(=O)N2C)C=C1.O=C([O-])CCC(=O)C(=O)[O-].O=O>>COC1=CC=C(/C=C2/C(=O)NC3=C(C=CC=C3)C(=O)N2C)C=C1.O=C([O-])CCC(=O)[O-].O=C=O.[H]O[H]
Status: approved, chemically balanced.
Cross-references: MetaCyc RXN-16980

Enzymes curated in Swiss-Prot (2 proteins, 2 organisms):
- Aspergillus nidulans (strain FGSC A4 / ATCC 38163 / CBS 112.46 / NRRL 194 / M139) (Emericella nidulans): asqJ, Iron/alpha-ketoglutarate-dependent dioxygenase asqJ (Q5AR53; physiological direction left-to-right; experimental; PMID:25251934, PMID:26553478)
- Penicillium thymicola: penM, Iron/alpha-ketoglutarate-dependent dioxygenase penM (A0A1B2CTC6; physiological direction left-to-right; by similarity)

Literature: PMID:35721870, PMID:25251934, PMID:27442345, PMID:32131594, PMID:26553478, PMID:28726913, PMID:29876666, PMID:29563492, PMID:29314482
